RHEA:28314: baicalein 7-O-glucuronosyltransferase

Enzyme classification: EC 2.4.1.253, baicalein 7-O-glucuronosyltransferase
Equation: baicalein + UDP-alpha-D-glucuronate = baicalin + UDP
Participants:
- baicalein [baicalein(1−)]: CHEBI:78324; formula C15H9O5, charge -1; SMILES O=c1cc(-c2ccccc2)oc2cc([O-])c(O)c(O)c12
- UDP-alpha-D-glucuronate [UDP-α-D-glucuronate(3−)]: CHEBI:58052; formula C15H19N2O18P2, charge -3; SMILES O=C([O-])[C@H]1O[C@H](OP(=O)([O-])OP(=O)([O-])OC[C@H]2O[C@@H](n3ccc(=O)[nH]c3=O)[C@H](O)[C@@H]2O)[C@H](O)[C@@H](O)[C@@H]1O
- baicalin [baicalin(1−)]: CHEBI:61283; formula C21H17O11, charge -1; SMILES O=C([O-])[C@H]1O[C@@H](Oc2cc3oc(-c4ccccc4)cc(=O)c3c(O)c2O)[C@H](O)[C@@H](O)[C@@H]1O
- UDP [UDP(3−)]: CHEBI:58223; formula C9H11N2O12P2, charge -3; SMILES O=c1ccn([C@@H]2O[C@H](COP(=O)([O-])OP(=O)([O-])[O-])[C@@H](O)[C@H]2O)c(=O)[nH]1
Reaction SMILES (left to right): O=C1C=C(C2=CC=CC=C2)OC2=C1C(O)=C(O)C([O-])=C2.O=C1C=CN([C@@H]2O[C@H](COP(=O)([O-])OP(=O)([O-])O[C@H]3O[C@H](C(=O)[O-])[C@@H](O)[C@H](O)[C@H]3O)[C@@H](O)[C@H]2O)C(=O)N1>>O=C1C=C(C2=CC=CC=C2)OC2=C1C(O)=C(O)C(O[C@@H]1O[C@H](C(=O)[O-])[C@@H](O)[C@H](O)[C@H]1O)=C2.O=C1C=CN([C@@H]2O[C@H](COP(=O)([O-])OP(=O)([O-])[O-])[C@@H](O)[C@H]2O)C(=O)N1
Status: approved, chemically balanced.
Gene Ontology function: GO:0102159 baicalein 7-O-glucuronosyltransferase activity
Cross-references: MetaCyc RXN-11755; KEGG R09529
Specific form of: alcohol glucuronate acceptor + UDP-alpha-D-glucuronate = a beta-D-glucuronoside + UDP + H(+) (RHEA:63692)

Enzymes curated in Swiss-Prot (1 proteins, 1 organisms):
- Scutellaria baicalensis (Baical skullcap): UBGAT-I, Baicalein 7-O-glucuronosyltransferase (Q76MR7; experimental; PMID:10724177)

Literature: PMID:10724177
